SynGO synapse annotation of Epn2
GO-CAM causal activity model. Organism: Rattus norvegicus.
Rationale: Figure 4: Confocal imaging of hippocampal neuronal cultures with co-staining for Homer1c-mCherry and Epsn2-mCherry (EPN2, Epsin 2) show this protein is localized at the postsynapse, albeit less frequently than some other endocytic proteins. Figure 5: time-lapse experiments on neurons co-expressing Homer1c and fluorophore-tagged Epsn2 showed transient association with endocytic zones near the PSD, i.e. its average lifetime at perisynaptic sites was significantly lower compared to the average lifetime of CLCa.. Experimental description: M&M: "Hippocampal cultures were prepared from brain of embryonic day 18 (E18) Wistar rats (both genders) as described before (Scheefhals et al., 2019)" Epsin2-pmCherryC1 (Addgene plasmid #27673)

Annotated activities:
1. activity of Epn2 [cell-based assay, confocal microscopy, over expression analysis: PMID 35072626]
   occurs in: postsynaptic endocytic zone (part of hippocampal formation) [PMID 35072626]

Gene products: Epn2